Pathway: glycerophospholipid metabolism
Organism: Chlamydia trachomatis serovar A (strain ATCC VR-571B / DSM 19440 / HAR-13)

Class: Membrane lipid metabolism

Member: Glycerol-3-phosphate dehydrogenase [NAD(P)+], gene gpsA (CTA_0776), UniProt Q3KKY0, EC 1.1.1.94
  dihydroxyacetone phosphate + NADH + H(+) => sn-glycerol 3-phosphate + NAD(+) [RHEA:11092]
  dihydroxyacetone phosphate + NADPH + H(+) => sn-glycerol 3-phosphate + NADP(+) [RHEA:11096]
  Location: Cytoplasm
  Evidence for the pathway: by sequence model
